Candidate Homo sapiens genes, from OCR of the figure and alias matching: APP, NOTCH1, CDH2, ADAM10, BACE1, MAP2, CDK5

Caption: P60TRP signalling based on the results obtained from different systems including NSCs, PC12 cells and p60TRP transgenic mice. P60TRP mediates neurosynaptogenesis by inducing PP2A activity which results in the dephosphorylation of App and the inhibition of Cdh2 cleavage through the inhibition of Psen. P60TRP also inhibits Bace1 (β-secretase)-mediated processing of App and promotes Adam10-mediated App cleavage resulting in enhanced production of sAppα and hence modulates synaptogenesis. Inhibition of Psen leads to reduced AICD signalling and neurogenesis as well as enhanced Mtap2 expression.
Paper: P60TRP interferes with the GPCR/secretase pathway to mediate neuronal survival and synaptogenesis. Manisha Mishra, et al. J Cell Mol Med. 2011 Nov;15(11):2462-2477. PMC3822957, F11
Pathway figure: P60TRP signalling based on the results obtained from different systems including NSCs, PC12 cells and p60TRP transgenic mice
